The primary mechanisms through which vitamin D-regulated dendritic cells (DCs) and T-lymphocyte function.Notes: vitamin D precursors can be further processed to their active metabolite, 1,25(OH)2D3, in DCs and T lymphocytes
Vitamin D and inflammatory diseases. Kai Yin, et al. J Inflamm Res. 2014;7:69-87. PMC4070857, Figure 2

Schematic representation of the primary mechanisms through which vitamin D-regulated dendritic cells (DCs) and T-lymphocyte function.Notes: vitamin D precursors can be further processed to their active metabolite, 1,25(OH)2D3, in DCs and T lymphocytes. In DCs, 1,25(OH)2D3 binds to the vitamin D receptor–retinoid X receptor (VDR/RXR) complex in the nucleus, leading to a tolerogenic DC phenotype, characterized by decreased expression of major histocompatibility complex (MHC)-II, CD40, CD80, CD86, enhanced expression of immunoglobulin-like transcript (ILT)-3, and increased secretion of interleukin (IL)-10 and CCL22, which results in the induction of T-regulatory (Treg) cells. The 1,25(OH)2D3signaling in T-cells is dependent on the stimulation of T-cell antigen-receptor (TCR) signaling. VDR expression can be induced by TCR signaling via the alternative p38 MAPK pathway. 1,25(OH)2D3 binds to VDR, leading to inhibition of proinflammatory cytokine expression, including interferon (IFN)-γ, IL-17, and IL-21, and promotion of the development of Treg cells.Abbreviations: CCL22, chemokine (C-C motif) ligand 22; MAPK, mitogen-activated protein kinase.

Candidate Homo sapiens genes, from OCR of the figure and alias matching: CYP27B1, IFNG, VDR, CCL22, CD80, CD86, CD40
